Mfn2: innate immunity interactions
Curated in InnateDB. Organism: Mus musculus.

Mfn2 interacts with Mavs (physical association). anti bait coimmunoprecipitation, fibroblast, embryo, PMID 19690333
Mfn2 interacts with Nlrp3 (physical association). anti bait coimmunoprecipitation, bone marrow-derived macrophage, PMID 24127597